An enzyme

[Reaction]
- triacylglycerol + H2O = diacylglycerol + a carboxylate

[Reactions in KEGG]
- 1,2-Diacyl-sn-glycerol + H2O <=> 1-Acylglycerol + Fatty acid (R02687)
- 1,2-Diacyl-sn-glycerol + H2O <=> 2-Acylglycerol + Fatty acid (R02688)
- Diacylglycerol + H2O <=> 1-Acylglycerol + Carboxylate (R05209)
- Triacylglycerol + H2O <=> Diacylglycerol + Carboxylate (R01369)
- Triacylglycerol + H2O <=> 1,2-Diacyl-sn-glycerol + Fatty acid (R02250)

[Substrates]
- triacylglycerol; H2O

[Products]
- diacylglycerol; carboxylate

[Pathways]
- Glycerolipid metabolism (map00561)
- Metabolic pathways (map01100)

Name of this enzyme: triacylglycerol lipase
EC 3.1.1.3
Class: Hydrolases > Acting on ester bonds > Carboxylic-ester hydrolases
Systematic name: triacylglycerol acylhydrolase
Also called: lipase (ambiguous); butyrinase; tributyrinase; Tween hydrolase; steapsin; triacetinase; tributyrin esterase; Tweenase; amno N-AP; Takedo 1969-4-9; Meito MY 30; Tweenesterase; GA 56; capalase L; triglyceride hydrolase; triolein hydrolase; tween-hydrolyzing esterase; amano CE; cacordase; triglyceridase; triacylglycerol ester hydrolase; amano P; amano AP; PPL; glycerol-ester hydrolase; GEH; meito Sangyo OF lipase; hepatic lipase; lipazin; post-heparin plasma protamine-resistant lipase; salt-resistant post-heparin lipase; heparin releasable hepatic lipase; amano CES; amano B; tributyrase; triglyceride lipase; liver lipase; hepatic monoacylglycerol acyltransferase; PNLIP (gene name); LIPF (gene name)

[Comment]
- The enzyme is found in diverse organisms including animals, plants, fungi, and bacteria. It hydrolyses triglycerides into diglycerides and subsequently into monoglycerides and free fatty acids. The enzyme is highly soluble in water and acts at the surface of oil droplets. Access to the active site is controlled by the opening of a lid, which, when closed, hides the hydrophobic surface that surrounds the active site. The lid opens when the enzyme contacts an oil-water interface (interfacial activation). The pancreatic enzyme requires a protein cofactor, namely colipase, to counteract the inhibitory effects of bile salts.

[Orthologs]
- lipase ATG15 (ATG15, AUT5, K17900): budding yeast ATG15
- pancreatic triacylglycerol lipase (PNLIP, PL, K14073): human PNLIP
- arylacetamide deacetylase (AADAC, K13616): human AADAC
- pancreatic lipase-related protein 1 (PNLIPRP1, PLRP1, K14074): human PNLIPRP1
- patatin-like phospholipase domain-containing protein 3 (PNPLA3, K13534): human PNPLA3
- bile salt-stimulated lipase (CEL, K12298): human CEL
- pancreatic lipase-related protein 3 (PNLIPRP3, PLRP3, K14076): human PNLIPRP3
- TAG lipase / steryl ester hydrolase / phospholipase A2 / LPA acyltransferase (TGL4, K14674): budding yeast TGL4, TGL5; Arabidopsis SDP1-LIKE, SDP1
- TAG lipase / lysophosphatidylethanolamine acyltransferase (TGL3, K14675): budding yeast TGL3
- patatin-like phospholipase domain-containing protein 2 (PNPLA2, ATGL, K16816): human PNPLA2
- triacylglycerol lipase (lip, TGL2, K01046): human LIPC, LIPG; budding yeast TGL2
- hepatic triacylglycerol lipase (LIPC, K22283): human LIPC
- pancreatic lipase-related protein 2 (PNLIPRP2, PLRP2, K14075): human PNLIPRP2
- endothelial lipase (LIPG, K22284): human LIPG
- gastric triacylglycerol lipase (LIPF, K14452): human LIPF

[History]
- EC 3.1.1.3 created 1961

[References]
- SINGER TP and HOFSTEE BH. Studies on wheat germ lipase; methods of estimation, purification, and general properties of the enzyme. Arch Biochem 18:229-43 (1948) PMID:18875045
- SINGER TP and HOFSTEE BH. Studies on wheat germ lipase; kinetics. Arch Biochem 18:245-59 (1948) PMID:18875046
- SARDA L and DESNUELLE P. [Actions of pancreatic lipase on esters in emulsions.] Biochim Biophys Acta 30:513-21 (1958) PMID:13618257
- LYNN WS Jr and PERRYMAN NC. Properties and purification of adipose tissue lipase. J Biol Chem 235:1912-6 (1960) PMID:14419169
- Paznokas JL and Kaplan A. Purification and properties of a triacylglycerol lipase from Mycobacterium phlei. Biochim Biophys Acta 487:405-21 (1977) PMID:18200
- Tiruppathi C and Balasubramanian KA. Purification and properties of an acid lipase from human gastric juice. Biochim Biophys Acta 712:692-7 (1982) PMID:7126632
- Hills MJ and Mukherjee KD. Triacylglycerol lipase from rape (Brassica napus L.) suitable for biotechnological purposes. Appl Biochem Biotechnol 26:1-10 (1990) PMID:2268143
- Winkler FK et al. Structure of human pancreatic lipase. Nature 343:771-4 (1990) PMID:2106079
- Kim KK et al. The crystal structure of a triacylglycerol lipase from Pseudomonas cepacia reveals a highly open conformation in the absence of a bound inhibitor. Structure 5:173-85 (1997) PMID:9032073
- Kurat CF et al. Obese yeast: triglyceride lipolysis is functionally conserved from mammals to yeast. J Biol Chem 281:491-500 (2006) PMID:16267052
- Ranaldi S et al. Amplitude of pancreatic lipase lid opening in solution and identification of spin label conformational subensembles by combining continuous wave and pulsed EPR spectroscopy and molecular dynamics. Biochemistry 49:2140-9 (2010) PMID:20136147
